RNFT2 (Homo sapiens): relations recorded in Comparative Toxicogenomics Database
This database curates links between chemicals and genes. Its gene-to-gene pairs are inferred by rule, often only because both genes are linked to the same chemical, so the cited papers may not show a direct effect.

RNFT2 has its expression controlled by NOG [PMID 27188386]; TGFB1 [PMID 30165855].
RNFT2 is affected by 17beta-estradiol [PMID 30165855]; 2-palmitoylglycerol [PMID 37199045]; Aflatoxin B2 alpha [PMID 30157460]; Arsenic [PMID 25304211]; Delta(9)-tetrahydrocannabinol [PMID 29691375]; N(alpha)-methyl-L-tryptophan [PMID 31054353]; O-methyleugenol [PMID 32234424]; Resveratrol [PMID 19371625]; aflatoxin B1 [PMID 30157460]; aristolochic acid A [PMID 33212167]; benzo[a]pyrene [PMID 20106945, 21632981, 22316170, 26238291, 30157460]; benzo[a]pyrene diol epoxide I [PMID 26238291]; benzo[e]pyrene [PMID 30157460]; butan-1-ol [PMID 29432896]; cadmium atom [PMID 35301059]; caffeine [PMID 35688186]; cisplatin [PMID 27392435]; copper(II) sulfate [PMID 19549813]; cyclosporin A [PMID 25562108]; dorsomorphin [PMID 27188386]; ethanol [PMID 29432896]; genistein [PMID 18847459]; methapyrilene [PMID 30157460]; paracetamol [PMID 22230336, 33387578]; sodium arsenite [PMID 34032870].
RNFT2 is affected by temozolomide [PMID 31758290]; tert-butyl hydroperoxide [PMID 15336504]; trichostatin A [PMID 24935251, 26272509, 27188386, 28542535]; tunicamycin [PMID 22378314]; urethane [PMID 28818685]; valproic acid [PMID 21427059, 23179753, 25192806, 25979313, 26272509, 27188386 and 1 more]; zoledronic acid [PMID 24714768].